Type: protein
Organism: Homo sapiens

Curated causal relations that act on it:
EHF (ETS homologous factor) increases the expression of [this protein] by transcriptional regulation (indirect).
  Evidence (PMID 12682075): Consistent with this, overexpression of EBS-binding proteins ESE-1 and ESE-3 significantly stimulated [this protein] promoter activity. Furthermore, preceding [this protein] transcription, PMA up-regulated mRNA expression of ETS family members such as ESE-1 and ESE-3

ELF3 (ETS-related transcription factor Elf-3) increases the expression of [this protein] by transcriptional regulation (indirect).
  Evidence (PMID 12682075): Consistent with this, overexpression of EBS-binding proteins ESE-1 and ESE-3 significantly stimulated [this protein] promoter activity. Furthermore, preceding [this protein] transcription, PMA up-regulated mRNA expression of ETS family members such as ESE-1 and ESE-3

Regulated entity: SPRR1B
Identifier: P22528
Protein name: Cornifin-B